RHEA:77395: propanal + hydrogen cyanide = (2S)-2-hydroxybutanenitrile

Left side:
- propanal: CHEBI:17153; formula C3H6O, charge 0; SMILES CCC=O
- hydrogen cyanide: CHEBI:18407; formula CHN, charge 0; SMILES C#N
Right side:
- (2S)-2-hydroxybutanenitrile: CHEBI:197352; formula C4H7NO, charge 0; SMILES CC[C@H](O)C#N
Reaction SMILES (left to right): [H]C(=O)CC.C#N>>CC[C@H](O)C#N
Status: approved, chemically balanced.
Gene Ontology function: GO:0052891 aliphatic (S)-hydroxynitrile lyase activity
Comment: Published in: Förster S., Roos J., Effenberger F., Wajant H. and Sprauer A. The first recombinant hydroxynitrile lyase and its application in the synthesis of (S)-cyanohydrins. Angew. Chem. Int. Ed. Engl. 35:437-439 (1996) DOI=10.1002/anie.199604371
Specific form of: a monosubstituted aliphatic (S)-hydroxynitrile = an aldehyde + hydrogen cyanide (RHEA:56588)

Enzymes curated in Swiss-Prot (1 proteins, 1 organisms):
- Manihot esculenta (Cassava) (Jatropha manihot): HNL, (S)-hydroxynitrile lyase (P52705; experimental)
